Organism: Escherichia coli K-12 MG1655
EC: 2.7.1.202
Location: Cytoplasm (Potential)
General function: Involved in sugar:hydrogen symporter activity
Specific function: The phosphoenolpyruvate-dependent sugar phosphotransferase system (sugar PTS), a major carbohydrate active -transport system, catalyzes the phosphorylation of incoming sugar substrates concomitantly with their translocation across the cell membrane

Reactions:
Protein EIIB N(pi)-phospho-L-histidine/cysteine + Sucrose => protein EIIB + sugar phosphate (PMID 22102590)
Protein N(pi)-phospho-L-histidine + Sugar <=> Protein histidine + Sugar phosphate (R03076)

Metabolites:
Sucrose

Gene Ontology:
Component: cell part; membrane
Function: carbohydrate transmembrane transporter activity; cation transmembrane transporter activity; cation:sugar symporter activity; ion transmembrane transporter activity; protein-N(PI)-phosphohistidine-sugar phosphotransferase activity; solute:cation symporter activity; substrate-specific transmembrane transporter activity; sugar:hydrogen symporter activity; transmembrane transporter activity; transporter activity
Process: carbohydrate transport; establishment of localization; phosphoenolpyruvate-dependent sugar phosphotransferase system; transport

References:
PMID 9278503, PMID 16738553, PMID 9205837

Protein: Fructose-like phosphotransferase enzyme IIB component 1 (fryB, b2387, UniProt P69808); also called PTS system fructose-like EIIB component 1